Text mining of the figure suggests these Homo sapiens genes: INS, APP, INSR, NCSTN, ACHE, FADD, JAK2, CASP8, TSC2, MTOR, CASP3, TFF1, TNF, ELK1, TRPV1, MT-CO2, PGR
Text mining of the figure suggests these Mus musculus genes: da, App, ac, Ds, Insr, Ncstn, ras, gs, Gs, Ache, Fadd, Jak2, Casp8, Tsc2, Mtor, Casp3, Tff1, Tnf, Fasl, Elk1, Trpv1, mt-Co2, Pgr, Ltp, Ad

Caption: Hypothetical mechanism of Acori graminei rhizoma in the treatment of AD (the yellow box is the signal pathway, the red box is the target of the direct action of the drug, and the green box is the participating biological process).
Paper: Study on the Mechanism of Acori Graminei Rhizoma in the Treatment of Alzheimer's Disease Based on Network Pharmacology and Molecular Docking. Yi Kuan Du, et al. Biomed Res Int. 2021;2021:5418142. PMC8720003, F9
Pathway figure: Study on the Mechanism of Acori Graminei Rhizoma in the Treatment of Alzheimer's Disease Based on Network Pharmacology and Molecular Docking
